Pathway figure: Graphical representation of the purine salvage pathway
Paper: In silico Metabolic Pathway Analysis Identifying Target Against Leishmaniasis – A Kinetic Modeling Approach. Nikita Bora, et al. Front Genet. 2020;11:179. PMC7068213, F1
Text mining of the figure suggests these Homo sapiens genes: GMPR, GMPS, PNP, GDA, ADO, ADA

Caption: A graphical representation of the purine salvage pathway. The enzymes are shown in yellow rectangular boxes and the oval shapes represents the metabolites: Ade, adenine, Hyp, hypoxanthine, Ino, inosine, Ado, adenosine, AMP, IMP, XMP, GMP, Xanthine, Guanine, and AMPS.
